The core of the Hippo signaling pathway
Regulation of TAZ in cancer. Xin Zhou, et al. Protein Cell. 2016 Aug;7(8):548-561. PMC4980330, F1

The core of the Hippo signaling pathway. The core components of the Hippo pathway comprise a kinase cascade and a transcriptional activation module. When the Hippo pathway is activated, mammalian STE20-like 1/2 (MST1/2) phosphorylate and form complex with Salvador 1 (SAV1). MST1/2 phosphorylate and activate large tumor suppressor 1/2 (LATS1/2) and Mob1 homolog (MOB1). Beside MST1/2, MAP4K family members could directly phosphorylate LATS1/2 as well. Two homologues transcriptional coactivator yes-associated protein (YAP) and WW domain-containing transcription factor (TAZ) are phosphorylated and inactivated by LATS1/2 via cytoplasmic retardation by 14-3-3 or degradation by SCF/CRL1(β-TrCP) E3 ligase. When the Hippo pathway is inactivated, MST1/2 and LATS1/2 are dephosphorylated and inactivated, resulting in the dephosphorylation and nuclear localization of YAP/TAZ. As transcriptional coactivators, the nuclear YAP/TAZ bind to and activate TEA domain family members 1–4 (TEAD1–4), leading to the transcription of genes relating to cell proliferation, migration, and tumorigenesis

Possible Homo sapiens genes, matched automatically to the figure's text: MST1, SAV1, LATS1
